# UDP-glucose:N-hydroxy-2-phenylethanethioamide S-beta-D-glucosyltransferase
KEGG reaction R08164

[Equation]
Indolylmethylthiohydroximate + UDP-glucose <=> Indolylmethyl-desulfoglucosinolate + UDP

[Compounds]
  UDP (C00015, C9H14N2O12P2)
  UDP-glucose (C00029, C15H24N2O17P2)
  Indolylmethylthiohydroximate (C16516, C10H10N2OS)
  Indolylmethyl-desulfoglucosinolate (C16517, C16H20N2O6S)

[Substrate-product pairs]
  UDP / UDP-glucose (RC00005)
  Indolylmethylthiohydroximate / Indolylmethyl-desulfoglucosinolate (RC00882)

[Pathways]
  Tryptophan metabolism (map00380)
  Glucosinolate biosynthesis (map00966)
  Metabolic pathways (map01100)
  Biosynthesis of secondary metabolites (map01110)
  2-Oxocarboxylic acid metabolism (map01210)

[Modules]
  Glucosinolate biosynthesis, tryptophan => glucobrassicin (M00370)

[Enzymes]
  N-hydroxythioamide S-beta-glucosyltransferase (EC 2.4.1.195)

[Orthologs]
  N-hydroxythioamide S-beta-glucosyltransferase (UGT74B1, K11820): Arabidopsis UGT74B1

[Cross-references]
  RHEA: 52155
